Ortholog: transcription factor IIIB 50 kDa subunit
KEGG ortholog K15197
Symbol: BRF2

Genes in model organisms
Homo sapiens (human): BRF2
Mus musculus (house mouse): Brf2
Rattus norvegicus (rat): Brf2
